# Ferricyanide
KEGG compound C00324
Also called: Hexacyanoferrate(III)

## Properties
Formula: C6FeN6
Exact mass: 211.9534
Mol weight: 211.95

## Cross-references
CAS: 13408-62-3
PubChem: 3618
ChEBI: 5020
